Text mining of the figure suggests these Homo sapiens genes: PRKAA1, PRKAA2, PRKAB1, PRKAB2, PRKAG1, PRKAG2, PRKAG3, MTOR, ULK1, GTF2H1, SQSTM1, KHDRBS1, NUP62, DCTN4

Caption: A flow chart model showing that glucolipotoxicity initiates autophagy through AMPK/mTOR/ULK1 signaling pathway and inhibits autophagic flow, leading to accumulation of autophagosomes, thereby inducing apoptosis and impairing endothelial cell function.
Paper: Glucolipotoxicity induces endothelial cell dysfunction by activating autophagy and inhibiting autophagic flow. Yulan Liu, et al. Diab Vasc Dis Res. 2022 May-Jun;19(3):14791641221102513. PMC9125420, F5
Pathway figure: Glucolipotoxicity induces endothelial cell dysfunction by activating autophagy and inhibiting autophagic flow
